CD28 signaling in myeloma cells
CD28-mediated pro-survival signaling induces chemotherapeutic resistance in multiple myeloma. Megan E. Murray, et al. Blood. 2014 Jun 12;123(24):3770-3779. PMC4055924, F6

Proposed mechanism of CD28 signaling in myeloma cells. Schematic of CD28-mediated pro-survival signaling pathway in MM cells. Under stress conditions, CD28 activates PI3K and Akt, which induces the phosphorylation and inactivation of FoxO3a. Phospho-FoxO3a is excluded from the nucleus and cannot enact its transcriptional program, including transcription of the pro-apoptotic molecule Bim. Dashed arrows indicate inactive pathways.

Automatic matches of the figure's words to Homo sapiens gene names (unchecked): CD86, CD80, CD28
Automatic matches of the figure's words to Mus musculus gene names (unchecked): Cd86, Cd80, Cd28
